MNXR111909: R08361

Reaction: trypanothione disulfide + Tryparedoxin = trypanothione + Tryparedoxin disulfide
Not balanced or not checked.
Compounds:
- trypanothione disulfide (MNXM1102251; chebi:58661), C27H48N9O10S2, charge 1, SMILES [NH3+][C@@H](CCC(=O)N[C@H]1CSSC[C@H](NC(=O)CC[C@H]([NH3+])C(=O)[O-])C(=O)NCC(=O)NCCC[NH2+]CCCCNC(=O)CNC1=O)C(=O)[O-]
- Tryparedoxin (MNXM5967; chebi:80649)
- trypanothione (MNXM1596; chebi:58290), C27H50N9O10S2, charge 1, SMILES [NH3+][C@@H](CCC(=O)N[C@@H](CS)C(=O)NCC(=O)NCCCC[NH2+]CCCNC(=O)CNC(=O)[C@H](CS)NC(=O)CC[C@H]([NH3+])C(=O)[O-])C(=O)[O-]
- Tryparedoxin disulfide (MNXM5968; chebi:80650)

The same reaction in each source database:
- KEGG R08361: Trypanothione + Tryparedoxin disulfide <=> Trypanothione disulfide + Tryparedoxin
- ModelSEED rxn12051 (R08361): TSH + Tryparedoxin disulfide = 2 H+ + TSST + Tryparedoxin
